MNXR143451: Major Facilitator(MFS)

Reaction: 2-hydroxybutanoate [side 1] + (S)-lactate [side 2] = 2-hydroxybutanoate [side 2] + (S)-lactate [side 1]
Mass and charge balanced. Transport between compartments.
Compounds:
- 2-hydroxybutanoate (MNXM1363880; chebi:64552), C4H7O3, charge -1, SMILES CCC(O)C(=O)[O-]
- (S)-lactate (MNXM1371363; chebi:16651), C3H5O3, charge -1, SMILES C[C@H](O)C(=O)[O-]
EC numbers: 2.A.1.13.1

The same reaction in each source database:
- BiGG r2090 (Major Facilitator(MFS)): L-Lactate [cytosol] + 2 Hydroxybutyrate C4H7O3 [extracellular] = L-Lactate [extracellular] + 2 Hydroxybutyrate C4H7O3 [cytosol]
